# Natural killer cell inhibitory receptors
Organism: Homo sapiens
Source: HPMR, subsubclass

Members (12):
1. KIR2DL1, KIR2DL2, KIR2DL3, KIR2DL4, KIR2DS1, KIR2DS2, KIR2DS3, KIR2DS4, KIR2DS5, KIR3DL1, KIR3DL2, KIR3DS1